CTP biosynthesis via de novo pathway in Shewanella loihica (strain ATCC BAA-1088 / PV-4)

Class: Pyrimidine metabolism

Sub-pathway: UDP from UMP (UMPK route)
Step 1 of 1: Uridylate kinase, gene pyrH (Shew_2633), UniProt A3QGA1, EC 2.7.4.22
  UMP + ATP = UDP + ADP [RHEA:24400]
  Regulation: Allosterically activated by GTP. Inhibited by UTP.
  Location: Cytoplasm
  Evidence for the pathway: by sequence model

Sub-pathway: CTP from UDP
Step 2 of 2: CTP synthase, gene pyrG (Shew_1204), UniProt A3QC76, EC 6.3.4.2
  UTP + L-glutamine + ATP + H2O = CTP + L-glutamate + ADP + phosphate + 2 H(+) [RHEA:26426]
  L-glutamine + H2O = L-glutamate + NH4(+) [RHEA:15889]
  UTP + NH4(+) + ATP = CTP + ADP + phosphate + 2 H(+) [RHEA:16597]
  Regulation: Allosterically activated by GTP, when glutamine is the substrate; GTP has no effect on the reaction when ammonia is the substrate. The allosteric effector GTP functions by stabilizing the protein conformation that binds the tetrahedral intermediate(s) formed during glutamine hydrolysis. Inhibited by the product CTP, via allosteric rather than competitive inhibition.
  Function: Catalyzes the ATP-dependent amination of UTP to CTP with either L-glutamine or ammonia as the source of nitrogen. Regulates intracellular CTP levels through interactions with the four ribonucleotide triphosphates.
  Evidence for the pathway: by sequence model
